Organism: Christiangramia forsetii (strain DSM 17595 / CGMCC 1.15422 / KT0803) (Gramella forsetii)

Member: Fructose-1,6-bisphosphatase class 1 1, gene fbp1 (GFO_1163), UniProt A0M0J2, EC 3.1.3.11
  beta-D-fructose 1,6-bisphosphate + H2O = beta-D-fructose 6-phosphate + phosphate [RHEA:11064]
  Cofactors: Mg(2+)
  Location: Cytoplasm
  Evidence for the pathway: by sequence model
Member: Fructose-1,6-bisphosphatase class 1 2, gene fbp2 (GFO_3521), UniProt A0M764, EC 3.1.3.11
  beta-D-fructose 1,6-bisphosphate + H2O = beta-D-fructose 6-phosphate + phosphate [RHEA:11064]
  Cofactors: Mg(2+)
  Location: Cytoplasm
  Evidence for the pathway: by sequence model
Member: Phosphoenolpyruvate carboxykinase (ATP), gene pckA (GFO_0105), UniProt A0LXJ9, EC 4.1.1.49
  oxaloacetate + ATP = phosphoenolpyruvate + ADP + CO2 [RHEA:18617]
  Cofactors: Mn(2+)
  Location: Cytoplasm
  Function: Involved in the gluconeogenesis. Catalyzes the conversion of oxaloacetate (OAA) to phosphoenolpyruvate (PEP) through direct phosphoryl transfer between the nucleoside triphosphate and OAA.
  Evidence for the pathway: by sequence model
Member: Glucose-6-phosphate isomerase, gene pgi (GFO_3166), UniProt A0M665, EC 5.3.1.9
  alpha-D-glucose 6-phosphate = beta-D-fructose 6-phosphate [RHEA:11816]
  Location: Cytoplasm
  Evidence for the pathway: by sequence model

Pathway: gluconeogenesis (carbohydrate biosynthesis) in Christiangramia forsetii (strain DSM 17595 / CGMCC 1.15422 / KT0803) (Gramella forsetii).
